Type: complex
Organism: Homo sapiens

Targets:
1. [this complex] down-regulates the activity of 60S cytosolic large ribosomal subunit (complex) (indirect). PMID 15703437
2. [this complex] up-regulates the activity of 40S cytosolic small ribosomal subunit (complex) by binding. PMID 16920360
3. [this complex] is a component of 43S_pre_initiation_complex (complex). PMID 35489072
4. [this complex] up-regulates the activity of EIF1 by stabilization. PMID 17581632
5. [this complex] up-regulates the activity of EIF4B by stabilization. PMID 17581632
6. [this complex] up-regulates the activity of EIF4G1 by stabilization. PMID 17581632
7. [this complex] up-regulates the activity of EIF4G2 by stabilization. PMID 17581632
8. [this complex] up-regulates the activity of EIF4G3 by stabilization. PMID 17581632
9. [this complex] up-regulates the activity of EIF5 by stabilization. PMID 17581632
10. [this complex] up-regulates the activity of Ternary_GTP_eIF2_tRNA_complex (complex) by stabilization. PMID 17581632

Regulator: EIF3_complex
Identifier: SIGNOR-C401
Members: EIF3F, EIF3D, EIF3H, EIF3G, EIF3J, EIF3B, EIF3E, EIF3I, EIF3A, EIF3M, EIF3C, EIF3K, EIF3L